EC 2.3.1.137: carnitine O-octanoyltransferase (BRENDA) (part 1 of 2)
Reaction: Octanoyl-CoA + L-carnitine = CoA + L-octanoylcarnitine
Class: Transferases > Acyltransferases > Transferring groups other than aminoacyl groups
Synonyms: carnitine acyltransferase, Carnitine medium-chain acyltransferase, carnitine octanoyltransferase, COT, CRAT, CrOT, easily solubilized mitochondrial carnitine palmitoyltransferase, medium-chain carnitine acyltransferase, medium-chain/long-chain carnitine acyltransferase, More, overt mitochondrial carnitine palmitoyltransferase, short-chain carnitine acyltransferase
KEGG pathways: Fatty acid degradation
BRENDA pathways: carnitine metabolism

Protein:
- Platyrrhini, Mus musculus, Bos taurus, no activity in Saccharomyces cerevisiae, Rattus norvegicus, Mus musculus 129/Sv [Solberg 1972, Healy 1988, Caudevilla 1999, Ferdinandusse 1999, Morillas 2000, Jogl 2004, Morillas 2003, Cordente 2004, Westin 2008]
- HeLa cells; Homo sapiens [Caudevilla 1999]
- NMRI/Bom strain; Mus musculus, Mus musculus NMRI/Bom [Solberg 1974]
- Sprague-Dawley; Rattus norvegicus Sprague-Dawley [Healy 1988, Lilly 1990]
- Wistar; Rattus norvegicus Wistar [Bird 1985]
- Wistar/Moell; Rattus norvegicus Wistar/Moell [Solberg 1974]
- beef; Bos taurus [Farrell 1984, Ramsay 1999]
- bovine; Bos taurus [Morillas 2000]
- bovine; beef; Bos taurus [Cronin 1997b]
- calf; Bos taurus [Solberg 1972, Solberg 1974]
- calf; beef; Bos taurus [Farrell 1983]
- dog; Canis lupus familiaris [Solberg 1972, Farrell 1984]
- fed lipid-lowering drug diet containing clofibrate, nafenopin or Wy-14,643; Mus musculus [Farrell 1983]
- feeding of phytol results in induction of carnitine O-octanoyltransferase as well as catalase, phytanoyl-CoA hydroxylase, peroxisomal 3-ketoacyl-CoA thiolase, and straight-chain acyl-CoA oxidase; Mus musculus [Gloerich 2005]
- human; Homo sapiens [Solberg 1972, Lilly 1990]
- male Sv/129 mice; Mus musculus [Westin 2008]
- mouse; Mus musculus [Solberg 1972, Farrell 1984, Bird 1985, Lilly 1990]
- ox; bovine; Bos taurus [Healy 1988]
- pig; Sus scrofa [Solberg 1972, Markwell 1976]
- pigeon; Columba sp. [Solberg 1972, Markwell 1976]
- rabbit; Oryctolagus cuniculus [Solberg 1972]
- rat; Rattus norvegicus [Solberg 1972, Markwell 1976, Saggerson 1982, Farrell 1983, Farrell 1984, Nic A'Bhaird 1992, Chung 1993, Pagot 1996, Caudevilla 1999, Hegardt 2001, Morillas 2001]
- rat; Sprague-Dawley; Rattus norvegicus [Healy 1988, Lilly 1990]
- rat; Wistar; Rattus norvegicus [Bird 1985]
- rat; Wistar/Moell; Rattus norvegicus [Solberg 1974]
- yeast; Meyerozyma guilliermondii [Pagot 1996]
- CROT (O19094) (CROT (O19094): SwissProt accession number U65745); Bos taurus [Ferdinandusse 1999]
- CROT (O19094) (bovine); Bos taurus [Cronin 1997a]
- Crot (P11466) (SwissProt accession number U26033); Rattus norvegicus [Ferdinandusse 1999, Morillas 2000]
- Crot (P11466) (rat); Rattus norvegicus [Morillas 2002]
- Crot (Q9DC50); Mus musculus [Jogl 2005]
- CROT (Q9UKG9); Homo sapiens [Le Borgne 2011]
- CROT (Q9UKG9) (GenBank accession number AF168793); Homo sapiens [Ferdinandusse 1999]

Reaction and mechanism:
- octanoyl-CoA + L-carnitine = CoA + L-octanoylcarnitine (acyl-CoA substrate specificity is determined by Gly553, active site structure and substrate positioning modeling); Rattus norvegicus [Cordente 2004]
- octanoyl-CoA + L-carnitine = CoA + L-octanoylcarnitine (acyl-binding hydrophobic pocket structure involving residues G553, C323, and Met335, the acyl-CoA substrate chain length specificity is determined by G553, Met335 is important for catalysis); Mus musculus [Jogl 2005]
- octanoyl-CoA + L-carnitine = CoA + L-octanoylcarnitine (catalytic mechanism, active site structure, substrate recognition mechanism, amino acid residues 343, 564 and 553 determine the acyl-CoA substrate specificity, catalytic residue is His343); Bos taurus [Jogl 2004]

Natural substrates and products:
- peroxisomal carnitine acyltransferases and acyl-CoA thioesterases are differently expressed to function as complementary enzymes for transport of beta-oxidation metabolites; Mus musculus, Mus musculus 129/Sv [Westin 2008]
- peroxisomes contain carnitine acetyltransferase and octanoyltransferase that produce carnitine ester for transport out of the peroxisomes; Mus musculus, Mus musculus 129/Sv [Westin 2008]
- acetyl-CoA + L-carnitine -> CoA + acetyl-carnitine; Mus musculus, Mus musculus 129/Sv [Westin 2008]
- acyl-CoA + L-carnitine <=> acyl-L-carnitine + CoA; Mus musculus, Homo sapiens, Rattus norvegicus, Sus scrofa, Bos taurus, Oryctolagus cuniculus, Canis lupus familiaris, Platyrrhini, Columba sp., Mus musculus NMRI/Bom, Rattus norvegicus Wistar/Moell, Rattus norvegicus Sprague-Dawley, Rattus norvegicus Wistar [Solberg 1972, Solberg 1974, Markwell 1976, Saggerson 1982, Farrell 1983, Farrell 1984, Bird 1985, Healy 1988, Lilly 1990, Nic A'Bhaird 1992, Chung 1993, Pagot 1996, Cronin 1997b, Caudevilla 1999, Ferdinandusse 1999, Ramsay 1999, Morillas 2000, Hegardt 2001, Morillas 2002]
- acyl-CoA + L-carnitine <=> acyl-L-carnitine + CoA (beta-oxidation of fatty acids); Rattus norvegicus [Morillas 2001]
- acyl-CoA + L-carnitine <=> acyl-L-carnitine + CoA (central role in fatty acid metabolism); Bos taurus [Cronin 1997a]
- acyl-CoA + L-carnitine <=> acyl-L-carnitine + CoA (metabolic pathway of peroxisomal beta-oxidation in yeasts); Meyerozyma guilliermondii [Pagot 1996]
- acyl-L-carnitine + CoA <=> acyl-CoA + L-carnitine; Mus musculus, Rattus norvegicus, Bos taurus, Canis lupus familiaris, Rattus norvegicus Sprague-Dawley, Rattus norvegicus Wistar, Homo sapiens, Meyerozyma guilliermondii [Farrell 1984, Bird 1985, Lilly 1990, Nic A'Bhaird 1992, Chung 1993, Pagot 1996, Cronin 1997a]
- L-carnitine + octanoyl-CoA -> octanoyl-L-carnitine + CoA; Homo sapiens [Solberg 1972]
- L-carnitine + octanoyl-CoA <=> octanoyl-L-carnitine + CoA; Mus musculus, Rattus norvegicus, Bos taurus, Rattus norvegicus Sprague-Dawley, Rattus norvegicus Wistar [Solberg 1972, Solberg 1974, Markwell 1976, Saggerson 1982, Farrell 1983, Farrell 1984, Bird 1985, Healy 1988, Ferdinandusse 1999]
- octanoyl-CoA + L-carnitine -> CoA + L-octanoylcarnitine; Rattus norvegicus, Mus musculus, Mus musculus 129/Sv [Morillas 2003, Cordente 2004, Westin 2008]
- octanoyl-CoA + L-carnitine <=> CoA + L-octanoylcarnitine; Mus musculus [Jogl 2005]
- octanoyl-CoA + L-carnitine <=> CoA + L-octanoylcarnitine (step in the transport of fatty acids across the inner mitochondrial membrane, reaction plays a role in balancing cellular CoA:acyl-CoA ratio); Bos taurus [Jogl 2004]
- octanoyl-L-carnitine + CoA <=> L-carnitine + octanoyl-CoA; Mus musculus, Homo sapiens, Rattus norvegicus, Bos taurus, Rattus norvegicus Wistar [Solberg 1972, Solberg 1974, Markwell 1976, Saggerson 1982, Farrell 1983, Farrell 1984, Bird 1985, Healy 1988, Ferdinandusse 1999]
- octanoyl-L-carnitine + CoA <=> L-carnitine + octanoyl-CoA (reverse reaction); Mus musculus [Farrell 1984]
- propionyl-CoA + L-carnitine -> CoA + propionyl-carnitine; Mus musculus, Mus musculus 129/Sv [Westin 2008]

Substrates and products:
- 2,6-dimethyl-heptanoyl-CoA is not a substrate; Homo sapiens [Ferdinandusse 1999]
- acyl-CoA substrate specificity is determined by Gly553; Rattus norvegicus [Cordente 2004]
- malonyl-CoA is not a substrate; Mus musculus [Farrell 1984]
- palmitoyl-CoA is no substrate; Rattus norvegicus, Sus scrofa [Markwell 1976]
- succinyl-CoA and beta-hydroxy-beta-methylglutaryl-CoA are no substrates; Rattus norvegicus [Markwell 1976]
- 3-hydroxy-3-methylglutaryl-CoA + L-carnitine <=> 3-hydroxy-3-methylglutaryl-L-carnitine + CoA; Rattus norvegicus [Markwell 1976]
- 3-methylglutaryl-CoA + L-carnitine <=> 3-methylglutaryl-L-carnitine + CoA (little capacity to use this substrate); Rattus norvegicus [Chung 1993]
- 3-methylglutaryl-L-carnitine + CoA <=> 3-methylglutaryl-CoA + L-carnitine; Rattus norvegicus [Chung 1993]
- 4,8-dimethylnonanoyl-CoA + L-carnitine <=> 4,8-dimethylnonanoyl-L-carnitine + CoA; Homo sapiens [Ferdinandusse 1999]
- 4,8-dimethylnonanoyl-L-carnitine + CoA <=> 4,8-dimethylnonanoyl-CoA + L-carnitine; Homo sapiens [Ferdinandusse 1999]
- acetoacetyl-CoA + L-carnitine <=> acetoacetyl-L-carnitine + CoA; Rattus norvegicus [Markwell 1976]
- acetoacetyl-L-carnitine + CoA <=> acetoacetyl-CoA + L-carnitine; Rattus norvegicus [Markwell 1976]
- acetyl-CoA + L-carnitine -> CoA + acetyl-carnitine; Bos taurus [Ramsay 1999]
- acetyl-CoA + L-carnitine -> CoA + L-acetylcarnitine (low activity); Rattus norvegicus, Mus musculus [Cordente 2004, Jogl 2005]
- acetyl-CoA + L-carnitine <=> acetyl-L-carnitine + CoA; Rattus norvegicus, Mus musculus [Markwell 1976, Farrell 1983]
- acetyl-L-carnitine + CoA <=> acetyl-CoA + L-carnitine; Rattus norvegicus, Mus musculus [Markwell 1976, Farrell 1983]
- acyl-CoA + L-carnitine <=> acyl-L-carnitine + CoA; Meyerozyma guilliermondii, Bos taurus, Rattus norvegicus [Pagot 1996, Cronin 1997a, Morillas 2001]
- acyl-CoA + L-carnitine <=> acyl-L-carnitine + CoA (gamma-trimethylamino-beta-hydroxybutyrate); Mus musculus, Rattus norvegicus, Rattus norvegicus Sprague-Dawley [Healy 1988]
- acyl-L-carnitine + CoA <=> acyl-CoA + L-carnitine; Rattus norvegicus, Mus musculus, Bos taurus [Markwell 1976, Farrell 1983]
- beta-hydroxy-beta-methylglutaryl-L-carnitine + CoA <=> beta-hydroxy-beta-methylglutaryl-CoA + L-carnitine; Rattus norvegicus [Chung 1993]
- butanoyl-CoA + L-carnitine -> CoA + L-butanoylcarnitine; Rattus norvegicus [Cordente 2004]
- butyryl-CoA + L-carnitine <=> butyryl-L-carnitine + CoA; Rattus norvegicus [Markwell 1976]
- butyryl-L-carnitine + CoA <=> butyryl-CoA + L-carnitine; Rattus norvegicus [Markwell 1976]
- choline + L-carnitine -> ?; Bos taurus [Ramsay 1999]
- choline + L-carnitine -> ? (extremely poor substrate); Bos taurus [Cronin 1997b]
- CoA + L-octanoylcarnitine -> octanoyl-CoA + L-carnitine; Mus musculus [Farrell 1984]
- CoA + L-octanoylcarnitine <=> octanoyl-CoA + L-carnitine; Mus musculus [Farrell 1983]
- CoA + L-palmitoylcarnitine <=> palmitoyl-CoA + L-carnitine; Mus musculus [Farrell 1983, Farrell 1984]
- decanoyl-CoA + L-carnitine -> CoA + L-decanoylcarnitine (best substrate); Rattus norvegicus [Cordente 2004]
- decanoyl-CoA + L-carnitine -> L-decanoyl-L-carnitine + CoA; Rattus norvegicus [Morillas 2000]
- decanoyl-CoA + L-carnitine <=> L-decanoyl-L-carnitine + CoA; Rattus norvegicus, Rattus norvegicus Sprague-Dawley, Homo sapiens [Markwell 1976, Healy 1988, Chung 1993, Ferdinandusse 1999, Hegardt 2001]
- decanoyl-L-carnitine + CoA -> decanoyl-CoA + L-carnitine; Bos taurus [Ramsay 1999]
- decanoyl-L-carnitine + CoA <=> decanoyl-CoA + L-carnitine; Rattus norvegicus, Rattus norvegicus Sprague-Dawley [Markwell 1976, Healy 1988, Chung 1993, Hegardt 2001]
- dodecanoyl-CoA + L-carnitine -> CoA + L-dodecanoylcarnitine; Rattus norvegicus [Cordente 2004]
- dodecanoyl-CoA + L-carnitine <=> L-dodecanoyl-L-carnitine + CoA; Mus musculus, Homo sapiens, Rattus norvegicus, Bos taurus [Solberg 1972, Solberg 1974, Markwell 1976, Ferdinandusse 1999]
- dodecanoyl-L-carnitine + CoA <=> dodecanoyl-CoA + L-carnitine; Mus musculus, Homo sapiens, Rattus norvegicus, Bos taurus [Solberg 1972, Solberg 1974, Markwell 1976, Ferdinandusse 1999]
- heptanoyl-CoA + L-carnitine <=> L-heptanoyl-L-carnitine + CoA; Mus musculus, Rattus norvegicus, Mus musculus NMRI/Bom, Rattus norvegicus Wistar/Moell, Homo sapiens [Solberg 1974, Ferdinandusse 1999]
- heptanoyl-L-carnitine + CoA <=> heptanoyl-CoA + L-carnitine; Mus musculus, Rattus norvegicus, Mus musculus NMRI/Bom, Rattus norvegicus Wistar/Moell [Solberg 1974]
- hexadecanoyl-CoA + L-carnitine -> CoA + L-hexadecanoylcarnitine (low activity); Rattus norvegicus [Cordente 2004]
- hexadecanoyl-CoA + L-carnitine <=> L-hexadecanoyl-L-carnitine + CoA; Mus musculus, Rattus norvegicus, Bos taurus [Solberg 1972, Solberg 1974]
- hexadecanoyl-L-carnitine + CoA <=> hexadecanoyl-CoA + L-carnitine; Mus musculus, Homo sapiens, Rattus norvegicus, Bos taurus [Solberg 1972, Solberg 1974, Ferdinandusse 1999]
- hexanoyl-CoA + L-carnitine -> CoA + L-hexanoylcarnitine (best substrate); Rattus norvegicus [Cordente 2004]
- hexanoyl-CoA + L-carnitine <=> CoA + L-hexanoylcarnitine; Mus musculus, Homo sapiens, Rattus norvegicus, Bos taurus, Columba sp., Mus musculus NMRI/Bom, Rattus norvegicus Wistar/Moell, Rattus norvegicus Sprague-Dawley [Solberg 1972, Solberg 1974, Markwell 1976, Farrell 1984, Ferdinandusse 1999]
- L-carnitine + octanoyl-CoA <=> octanoyl-L-carnitine + CoA; Homo sapiens [Solberg 1972]
- L-hexanoylcarnitine + CoA <=> hexanoyl-CoA + L-carnitine; Mus musculus, Homo sapiens, Rattus norvegicus, Bos taurus, Columba sp., Mus musculus NMRI/Bom, Rattus norvegicus Wistar/Moell, Rattus norvegicus Sprague-Dawley [Solberg 1972, Solberg 1974, Markwell 1976, Farrell 1984, Ferdinandusse 1999]
- malonyl-CoA + L-carnitine <=> malonyl-L-carnitine + CoA; Rattus norvegicus [Markwell 1976]
- malonyl-L-carnitine + CoA <=> malonyl-CoA + L-carnitine; Rattus norvegicus [Markwell 1976]
- myristoyl-CoA + L-carnitine <=> myristoyl-L-carnitine + CoA; Rattus norvegicus [Markwell 1976]
- myristoyl-L-carnitine + CoA <=> myristoyl-CoA + L-carnitine; Rattus norvegicus [Markwell 1976]
- octanoyl-CoA + L-carnitine -> CoA + L-octanoylcarnitine; Bos taurus [Cronin 1997a, Cronin 1997b]
- octanoyl-CoA + L-carnitine <=> CoA + L-octanoylcarnitine (carnitine binding site structure involving the highly conserved R518, Y452 and T465, CoA binding site n the active site tunnel via His343, fatty acid binding site); Bos taurus [Jogl 2004]
- octanoyl-CoA + L-carnitine <=> CoA + L-octanoylcarnitine (preferred substrate); Mus musculus [Jogl 2005]
- palmitoyl-CoA + L-carnitine <=> L-palmitoyl-L-carnitine + CoA; Mus musculus, Rattus norvegicus, Rattus norvegicus Sprague-Dawley [Farrell 1983, Healy 1988, Lilly 1990, Nic A'Bhaird 1992]
- palmitoyl-L-carnitine + CoA -> palmitoyl-CoA + L-carnitine; Bos taurus [Ramsay 1999]
- palmitoyl-L-carnitine + CoA <=> palmitoyl-CoA + L-carnitine; Mus musculus, Rattus norvegicus, Rattus norvegicus Sprague-Dawley [Farrell 1983, Healy 1988, Lilly 1990, Nic A'Bhaird 1992]
- pivaloyl-CoA + L-carnitine <=> L-pivaloyl-L-carnitine + CoA (little capacity to use this substrate); Rattus norvegicus [Chung 1993]
- pivaloyl-L-carnitine + CoA <=> pivaloyl-CoA + L-carnitine; Rattus norvegicus [Chung 1993]
- propionyl-CoA + L-carnitine <=> propionyl-L-carnitine + CoA; Rattus norvegicus, Bos taurus [Solberg 1972, Markwell 1976]
- propionyl-L-carnitine + CoA <=> propionyl-CoA + L-carnitine; Rattus norvegicus, Bos taurus [Solberg 1972, Markwell 1976]
- tetradecanoyl-CoA + L-carnitine -> CoA + L-tetradecanoylcarnitine; Rattus norvegicus [Cordente 2004]
- tetradecanoyl-CoA + L-carnitine -> CoA + L-tetradecanoylcarnitine (low activity); Mus musculus [Jogl 2005]
- valproyl-CoA + L-carnitine <=> L-valproyl-L-carnitine + CoA (little capacity to use this substrate); Rattus norvegicus [Chung 1993]
- valproyl-L-carnitine + CoA <=> valproyl-CoA + L-carnitine; Rattus norvegicus [Chung 1993]

Activators (+):
- 5,5'-dithiobis(2-nitrobenzoate) (retains its maximum activity when preincubated at pH 7.0 or 8.5); Mus musculus [Farrell 1984]

Inhibitors (-):
- 2-bromodecanoic acid; Meyerozyma guilliermondii [Pagot 1996]
- 2-bromooctanoic acid; Meyerozyma guilliermondii [Pagot 1996]
- 2-bromopalmitic acid (potent inhibitor); Meyerozyma guilliermondii [Pagot 1996]
- 2-bromopalmitoyl-CoA; Rattus norvegicus [Healy 1988]
- Aminocarnitine; Rattus norvegicus [Chung 1993]
- chlorpromazine; Meyerozyma guilliermondii [Pagot 1996]
- D-carnitine; Mus musculus, Rattus norvegicus [Farrell 1984, Chung 1993]
- dodecanoyl-CoA (substrate inhibition); Bos taurus, Mus musculus, Rattus norvegicus [Solberg 1974]
- etomoxir (hypoglycaemia-inducing drug, double mutant H131A/H340A is insensitive to etomoxir); Rattus norvegicus [Hegardt 2001]
- etomoxiryl-CoA; Rattus norvegicus [Lilly 1990, Chung 1993]
- hemiacylcarnitinium; Bos taurus [Ramsay 1999]
- hemicholinium; Bos taurus [Ramsay 1999]
- hexadecanoyl-CoA (substrate inhibition); Bos taurus, Mus musculus, Rattus norvegicus [Solberg 1974]
- malonyl-CoA; Rattus norvegicus [Saggerson 1982, Bird 1985, Lilly 1990, Morillas 2001]
- malonyl-CoA (double mutant H131A/H340A is insensitive to malonyl-CoA); Rattus norvegicus [Hegardt 2001]
- malonyl-CoA (inhibits the purified enzyme, inhibition is affected by buffer, pH, substrate and presence or absence of bovine serum albumin); Rattus norvegicus [Nic A'Bhaird 1992]
- malonyl-CoA (microsomal COT, no inhibition of the mitochondrial enzyme); Rattus norvegicus [Chung 1993]
- malonyl-CoA (regulatory role, enzyme belongs to the group of malonyl-CoA inhibitable carnitine acyltransferases with highly conserved residues being involved in the inhibition, i.e. Thr314, Asn464, Ala478, Met593, and Cys608, amino acid sequence comparison with enzymes from other species); Rattus norvegicus [Morillas 2003]
- octanoyl-CoA (substrate inhibition); Bos taurus, Mus musculus, Rattus norvegicus [Solberg 1974]
- palmitoyl-CoA; Rattus norvegicus [Lilly 1990]
- tetradecylglycidic acid; Meyerozyma guilliermondii [Pagot 1996]
- Trypsin; Mus musculus [Farrell 1984]
- Zn2+ (inhibits enzyme in reverse direction); Mus musculus [Farrell 1984]

Ki:
- 0.0035 mM for malonyl-CoA (pH 6.8); Rattus norvegicus [Nic A'Bhaird 1992]
- 0.0064 mM for malonyl-CoA (peroxisomal COT); Rattus norvegicus [Nic A'Bhaird 1992]
- 0.106 mM for malonyl-CoA (pH 7.4); Rattus norvegicus [Nic A'Bhaird 1992]
- 0.84 mM for D-carnitine; Mus musculus [Farrell 1984]
- 113 mM for hemiacylcarnitinium; Bos taurus [Ramsay 1999]

KM:
- 0.0002 mM for decanoyl-CoA; Rattus norvegicus [Morillas 2000]
- 0.000206 mM for decanoyl-CoA (mutant AAA-COT); Bos taurus [Cronin 1997a]
- 0.00024 mM for decanoyl-CoA (mutant [Asn505]COT); Bos taurus [Cronin 1997b]
- 0.00024 mM for decanoyl-CoA (pH 6.8); Rattus norvegicus [Nic A'Bhaird 1992]
- 0.00034 mM for decanoyl-CoA (pH 7.4); Rattus norvegicus [Nic A'Bhaird 1992]
- 0.00046 mM for palmitoyl-CoA (peroxisomal COT); Rattus norvegicus [Nic A'Bhaird 1992]
- 0.00047 mM for palmitoyl-CoA (pH 6.8); Rattus norvegicus [Nic A'Bhaird 1992]
- 0.0006 mM for palmitoyl-CoA (purified COT, pH 7.4); Rattus norvegicus [Nic A'Bhaird 1992]
- 0.00138 mM for decanoyl-CoA (purified enzyme, wild-type COT); Bos taurus [Cronin 1997a, Cronin 1997b]
- 0.00139 mM for decanoyl-CoA (mutant ATS-COT); Bos taurus [Cronin 1997a]
- 0.002 mM for acyl-CoA; Rattus norvegicus [Morillas 2001]
- 0.002 mM for decanoyl-CoA (recombinant enzyme expressed in Saccharomyces cerevisiae pYESCOTwt); Rattus norvegicus [Hegardt 2001, Morillas 2002]
- 0.0026 mM for decanoyl-CoA (recombinant enzyme expressed in Saccharomyces cerevisiae pYESCOTH340A/H131); Rattus norvegicus [Morillas 2000]
- 0.00588 mM for decanoyl-CoA (mutant AAS-COT); Bos taurus [Cronin 1997a]
- 0.006 mM for decanoyl-CoA (recombinant enzyme expressed in Saccharomyces cerevisiae pYESCOTH340); Rattus norvegicus [Morillas 2000]
- 0.00762 mM for decanoyl-CoA (mutant SAS-COT); Bos taurus [Cronin 1997a]
- 0.0107 mM for decanoyl-CoA; Rattus norvegicus [Morillas 2002]
- 0.013 mM for decanoyl-CoA (recombinant enzyme expressed in Saccharomyces cerevisiae pYESCOTH340A/H131); Rattus norvegicus [Hegardt 2001]
- 0.015 mM for octanoyl-CoA; Rattus norvegicus [Morillas 2001]
- 0.0167 mM for acyl-CoA (mutant strain expressed in Saccharomyces cerevisiae COT A238D); Rattus norvegicus [Morillas 2001]
- 0.036 mM for hexadecanoyl-L-carnitine; Bos taurus [Solberg 1972]
- 0.0513 mM for decanoyl-CoA (mutant STA-COT); Bos taurus [Cronin 1997a]
- 0.069 mM for palmitoyl-CoA; Mus musculus [Farrell 1983]
- 0.0819 mM for decanoyl-CoA (wild-type COT); Bos taurus [Cronin 1997a]
- 0.0948 mM for L-carnitine; Bos taurus [Cronin 1997b]
- 0.0948 mM for L-carnitine (mutant ATS-COT); Bos taurus [Cronin 1997a]
- 0.1 mM for L-octanoylcarnitine; Mus musculus [Farrell 1983, Farrell 1984]
- 0.102 mM for L-carnitine (pH 7.4); Rattus norvegicus [Nic A'Bhaird 1992]
- 0.104 mM for L-palmitoylcarnitine; Mus musculus [Farrell 1983, Farrell 1984]
- 0.106 mM for L-carnitine (mutant A332G); Rattus norvegicus [Morillas 2002]
- 0.106 mM for L-carnitine (recombinant enzyme expressed in Saccharomyces cerevisiae pYESCOTH340A); Rattus norvegicus [Morillas 2000]
- 0.11 mM for CoASH; Mus musculus [Farrell 1983, Farrell 1984]
- 0.117 mM for L-carnitine (recombinant enzyme expressed in Saccharomyces cerevisiae pYESCOTH340A/H131); Rattus norvegicus [Morillas 2000]
- 0.13 mM for L-carnitine; Mus musculus [Farrell 1983]
- 0.155 mM for acetyl-CoA; Mus musculus [Farrell 1983]
- 0.172 mM for L-carnitine (recombinant enzyme expressed in Saccharomyces cerevisiae pYESCOTwt); Rattus norvegicus [Hegardt 2001, Morillas 2001, Morillas 2002]
- 0.218 mM for L-carnitine; Rattus norvegicus [Morillas 2000]
- 0.227 mM for L-carnitine (pH 6.8); Rattus norvegicus [Nic A'Bhaird 1992]
- 0.303 mM for decanoyl-CoA (mutant SAA-COT); Bos taurus [Cronin 1997a]
- 0.34 mM for decanoyl-CoA; Bos taurus [Ramsay 1999]
- 0.373 mM for decanoyl-CoA (mutant ATA-COT); Bos taurus [Cronin 1997a]
- 0.6 mM for palmitoyl-CoA (mutant SAA-COT); Bos taurus [Cronin 1997a]
- 0.783 mM for acetyl-L-carnitine; Mus musculus [Farrell 1983, Farrell 1984]
- 0.794 mM for decanoyl-CoA (mutant AAA-COT); Bos taurus [Cronin 1997a]
- 0.992 mM for L-carnitine (mutant AAS-COT); Bos taurus [Cronin 1997a]
- 108 mM for L-carnitine; Bos taurus [Ramsay 1999]
- 143 mM for choline (mutant [Asn505]COT); Bos taurus [Cronin 1997b, Ramsay 1999]
- 146 mM for L-carnitine (recombinant enzyme expressed in Saccharomyces cerevisiae COT238D); Rattus norvegicus [Morillas 2001]
- 16 mM for acetyl-CoA; Bos taurus [Ramsay 1999]
- 160 mM for L-carnitine (mutant [Asn505]COT); Bos taurus [Cronin 1997b, Ramsay 1999]
- 160 mM for L-carnitine (recombinant enzyme expressed in Saccharomyces cerevisiae pYESCOTH131A); Rattus norvegicus [Morillas 2000]
- 7.4 mM for palmitoyl-L-carnitine; Bos taurus [Ramsay 1999]
- 8.4 mM for Decanoyl-L-carnitine; Bos taurus [Ramsay 1999]

kcat:
- 0.367 s-1 for octanoyl-CoA; Mus musculus [Farrell 1983]

Specific activity:
- acyl-CoA substrate specificity of wild-type and G553M mutant enzymes, overview; Rattus norvegicus [Cordente 2004]
- substrate specificity of wild-type and mutant enzymes, overview; Mus musculus [Jogl 2005]
- 0.072 µmol/min/mg; Mus musculus [Farrell 1983]

Function:
- physiological function (overexpression and knock-down of the enzyme gene in a model of hepatic cells. Increase in enzymic activity induces a decrease in medium chain fatty acid and very long chaichain fatty acid levels in the cell. These changes are accompanied by an increase in the level of mRNA encoding enzymes of the peroxisomal beta oxidation, while there is no change in mitochondrial function. A decrease in carnitine ocatanoyltransferase activity has the opposite effect. Results suggest that carnitine ocatanoyltransferase activity, by controlling the peroxisomal amount of medium chain acyls, may control the peroxisomal oxidative pathway); Homo sapiens [Le Borgne 2011]

Localisation:
- cytosol; Rattus norvegicus, Meyerozyma guilliermondii [Chung 1993, Pagot 1996]
- endoplasmic reticulum; Rattus norvegicus, Bos taurus [Markwell 1976, Ramsay 1999]
- endoplasmic reticulum (rough and smooth); Rattus norvegicus [Lilly 1990]
- membrane; Bos taurus [Jogl 2004]
- microsome; Rattus norvegicus, Mus musculus, Bos taurus [Markwell 1976, Farrell 1983, Farrell 1984, Lilly 1990, Chung 1993]
- mitochondrion; Mus musculus, Rattus norvegicus, Sus scrofa, Bos taurus [Solberg 1972, Solberg 1974, Saggerson 1982, Farrell 1983, Farrell 1984, Bird 1985, Healy 1988, Lilly 1990, Nic A'Bhaird 1992, Chung 1993, Cronin 1997b, Morillas 2001, Jogl 2004, Cordente 2004, Westin 2008]
- mitochondrion (innermitochondrial membrane); Mus musculus, Rattus norvegicus [Solberg 1974]
- mitochondrion (synaptic and non-synaptic mitochondria); Rattus norvegicus [Bird 1985]
- mitochondrion (the crat gene contains 2 alternative start codons, translation from the first codon results in a protein of 626 amino acids, with a 21-amino acid leader sequence that targets the CRAT protein to mitochondria); Mus musculus [Westin 2008]
- peroxisome; Rattus norvegicus, Bos taurus, Mus musculus, Meyerozyma guilliermondii, Homo sapiens [Markwell 1976, Farrell 1983, Farrell 1984, Healy 1988, Lilly 1990, Nic A'Bhaird 1992, Chung 1993, Pagot 1996, Caudevilla 1999, Ferdinandusse 1999, Ramsay 1999, Morillas 2000, Hegardt 2001, Morillas 2001, Cordente 2004, Westin 2008, Le Borgne 2011]
- peroxisome (in the peroxisomal CRAT mRNA, there is an in-frame stop codon and translation starts at a downstream second start codon, resulting in a protein that contains 605 amino acids); Mus musculus [Westin 2008]
- peroxisome (matrix of liver peroxisomes); Mus musculus [Farrell 1983]

References:
[Solberg 1972] Solberg, H.E. Different carnitine acyltransferases in calf liver (1972), Biochim. Biophys. Acta, 280, 422-433.
[Solberg 1974] Solberg, H.E. Acyl group specificity of mitochondrial pools of carnitine acyltransferases (1974), Biochim. Biophys. Acta, 360, 101-112.
[Markwell 1976] Markwell, M.A.K.; Tolbert, N.E.; Bieber, L.L. Comparison of the carnitine acyltransferase activities from rat liver peroxisomes and microsomes (1976), Arch. Biochem. Biophys., 176, 479-488.
[Saggerson 1982] Saggerson, E.D.; Carpenter, C.A. Malonyl CoA inhibition of carnitine acyltransferase activities: effects of thiol-group reagents (1982), FEBS Lett., 137, 124-128.
[Farrell 1983] Farrell, S.O.; Bieber, L.L. Carnitine octanoyltransferase of mouse liver peroxisomes: properties and effect of hypolipidemic drugs (1983), Arch. Biochem. Biophys., 222, 123-132.
[Farrell 1984] Farrell, S.O.; Fiol, C.J.; Reddy, J.K.; Bieber, L.L. Properties of purified carnitine acyltransferases of mouse liver peroxisomes (1984), J. Biol. Chem., 259, 13089-13095.
[Bird 1985] Bird, M.I.; Munday, L.A.; Saggerson, E.D.; Clark, J.B. Carnitine acyltransferase activities in rat brain mitochondria. Bimodal distribution, kinetic constants, regulation by malonyl-CoA and developmental pattern (1985), Biochem. J., 226, 323-330.
[Healy 1988] Healy, M.J.; Kerner, J.; Bieber, L.L. Enzymes of carnitine acylation. Is overt carnitine palmitoyltransferase of liver peroxisomal carnitine octanoyltransferase? (1988), Biochem. J., 249, 231-237.
[Lilly 1990] Lilly, K.; Bugaisky, G.E.; Umeda, P.K.; Bieber, L.L. The medium-chain carnitine acyltransferase activity associated with rat liver microsomes is malonyl-CoA sensitive (1990), Arch. Biochem. Biophys., 280, 167-174.
[Nic A'Bhaird 1992] Nic A'Bhaird, N.; Ramsay, R.R. Malonyl-CoA inhibition of peroxisomal carnitine octanoyltransferase (1992), Biochem. J., 286, 637-640.
[Chung 1993] Chung, C.D.; Bieber, L.L. Properties of the medium chain/long chain carnitine acyltransferase purified from rat liver microsomes (1993), J. Biol. Chem., 268, 4519-4524.
[Pagot 1996] Pagot, Y.; Belin, J.M. Involvement of carnitine acyltransferases in peroxisomal fatty acid metabolism by the yeast Pichia guilliermondii (1996), Appl. Environ. Microbiol., 62, 3864-3867.
[Cronin 1997a] Cronin, C.N. The conserved serine-threonine-serine motif of the carnitine acyltransferases is involved in carnitine binding and transition-state stabilization: a site-directed mutagenesis study (1997), Biochem. Biophys. Res. Commun., 238, 784-789.
[Cronin 1997b] Cronin, C.N. cDNA cloning, recombinant expression, and site-directed mutagenesis of bovine liver carnitine octanoyltransferase. Arg505 binds the carboxylate group of carnitine (1997), Eur. J. Biochem., 247, 1029-1037.
[Caudevilla 1999] Caudevilla, C.; Serra, D.; Miliar, A.; Codony, C.; Asins, G.; Bach, M.; Hegardt, F.G. Processing of carnitine octanoyltransferase pre-mRNAs by cis and trans-splicing (1999), Adv. Exp. Med. Biol., 466, 95-102.
[Ferdinandusse 1999] Ferdinandusse, S.; Mulders, J.; IJlst, L.; Denis, S.; Dacremont, G.; Waterham, H.R.; Wanders, R.J.A. Molecular cloning and expression of human carnitine octanoyltransferase: Evidence for its role in the peroxisomal beta-oxidation of branched-chain fatty acids (1999), Biochem. Biophys. Res. Commun., 263, 213-218.
[Ramsay 1999] Ramsay, R.R.; Gandour, R.D. Selective modulation of carnitine long-chain acyltransferase activities: Kinetics, inhibitors, and active sites of COT and CPT-II (1999), Adv. Exp. Med. Biol., 466, 103-109.
[Morillas 2000] Morillas, M.; Clotet, J.; Rubi, B.; Serra, D.; Arino, J.; Hegardt, F.G.; Asins, G. Inhibition by etomoxir of rat liver carnitine octanoyltransferase is produced through the co-ordinate interaction with two histidine residues (2000), Biochem. J., 351, 495-502.
[Hegardt 2001] Hegardt, F.G.; Bach, M.; Asins, G.; Caudevilla, C.; Morillas, M.; Codony, C.; Serra, D. Post-transcriptional regulation of rat carnitine octanoyltransferase (2001), Biochem. Soc. Trans., 29, 316-320.
[Morillas 2001] Morillas, M.; Gomez-Puertas, P.; Roca, R.; Serra, D.; Asins, G.; Valencia, A.; Hegardt, F.G. Structural model of the catalytic core of carnitine palmitoyltransferase I and carnitine octanoyltransferase (COT). Mutation of CPT 1 histidine 473 and alanine 381 and COT alanine 238 impairs the catalytic activity (2001), J. Biol. Chem., 276, 45001-45008.
[Morillas 2002] Morillas, M.; Gomez-Puertas, P.; Rubi, B.; Clotet, J.; Arino, J.; Valencia, A.; Hegardt, F.G.; Serra, D.; Asins, G. Structural model of a malonyl-CoA-binding site of carnitine octanoyltransferase and carnitine palmitoyltransferase I. Mutational analysis of a malonyl-CoA affinity domain (2002), J. Biol. Chem., 277, 11473-11480.
[Jogl 2004] Jogl, G.; Hsiao, Y.S.; Tong, L. Structure and function of carnitine acyltransferases (2004), Ann. N. Y. Acad. Sci., 1033, 17-29.
[Morillas 2003] Morillas, M.; Gomez-Puertas, P.; Bentebibel, A.; Selles, E.; Casals, N.; Valencia, A.; Hegardt, F.G.; Asins, G.; Serra, D. Identification of conserved amino acid residues in rat liver carnitine palmitoyltransferase I critical for malonyl-CoA inhibition (2003), J. Biol. Chem., 278, 9058-9063.
[Cordente 2004] Cordente, A.G.; Lopez-Vinas, E.; Vazquez, M.I.; Swiegers, J.H.; Pretorius, I.S.; Gomez-Puertas, P.; Hegardt, F.G.; Asins, G.; Serra, D. Redesign of carnitine acetyltransferase specificity by protein engineering (2004), J. Biol. Chem., 279, 33899-33908.
[Jogl 2005] Jogl, G.; Hsiao, Y.S.; Tong, L. Crystal structure of mouse carnitine octanoyltransferase and molecular determinants of substrate selectivity (2005), J. Biol. Chem., 280, 738-744.
[Gloerich 2005] Gloerich, J.; van Vlies, N.; Jansen, G.A.; Denis, S.; Ruiter, J.P.; van Werkhoven, M.A.; Duran, M.; Vaz, F.M.; Wanders, R.J.; Ferdinandusse, S. A phytol-enriched diet induces changes in fatty acid metabolism in mice both via PPARalpha-dependent and -independent pathways (2005), J. Lipid Res., 46, 716-726.
[Westin 2008] Westin, M.A.; Hunt, M.C.; Alexson, S.E. Short- and medium-chain carnitine acyltransferases and acyl-CoA thioesterases in mouse provide complementary systems for transport of beta-oxidation products out of peroxisomes (2008), Cell. Mol. Life Sci., 65, 982-990.
[Le Borgne 2011] Le Borgne, F.; Ben Mohamed, A.; Logerot, M.; Garnier, E.; Demarquoy, J. Changes in carnitine octanoyltransferase activity induce alteration in fatty acid metabolism (2011), Biochem. Biophys. Res. Commun., 409, 699-704.